Organism: Homo sapiens
EC: 2.7.1.105; 3.1.3.46
Copies in the complex: 2

Reactions catalysed:
D-Fructose 2,6-bisphosphate + Water => Fructose 6-phosphate + Phosphate

Function:
Synthesis and degradation of fructose 2,6-bisphosphate.

Enzyme or complex: 6-phosphofructo-2-kinase/fructose-2,6-bisphosphatase 1 (PFKFB1, UniProt P16118)